GNMT (Homo sapiens): relations recorded in HumanCyc
Pathway Commons derived these pairs by rule from the database's reactions. Any PMIDs belong to those reactions, and may not test the pair.

GNMT catalyses a step that follows the step catalysed by AGXT [PMID 6783036]; AGXT2 [PMID 20018850]; ANPEP [PMID 10843803, 11810299, 12675513]; CNDP2 [PMID 964683, 4074331, 4919261, 6993048, 10843803, 11810299 and 4 more]; DPEP1 [PMID 964683, 4074331, 6293969, 10843803, 11810299]; DPEP2 [PMID 12738806]; MAT1A [PMID 1711890, 2339986, 9175157, 10514445, 10644686, 10843803 and 3 more]; MAT2A [PMID 9175157, 10514445, 10644686, 10843803, 11810299, 12163696 and 1 more]; MAT2B [PMID 9175157, 10514445, 10644686, 10843803, 11810299, 12163696 and 1 more]; PIPOX [PMID 10642506]; SHMT1 [PMID 627563, 3110140, 6795186, 8505317, 8611185, 9038835 and 5 more]; SHMT2 [PMID 8999870]; SLC36A1 [PMID 10843803, 11390972, 11810299, 11959859, 12809675]; SLC38A5 [PMID 10843803, 11810299, 12845534, 18195088]; SLC6A18 [PMID 15121838, 15340920, 16125675, 19478081]; SLC6A5 [PMID 8183239, 9845349, 10843803, 11810299, 12719981, 15340920 and 1 more]; SLC6A9 [PMID 8183239, 9845349, 15340920, 16751771].
GNMT catalyses a step that precedes the step catalysed by AHCY [PMID 1711890, 2596825, 7305945, 9586999, 10843803, 11810299 and 4 more]; AHCYL1; AHCYL2; PIPOX [PMID 10642506].
GNMT controls consumption of S-adenosyl-L-methionine zwitterion [PMID 15340920]; glycine zwitterion [PMID 1711890, 15340920].
GNMT controls production of S-adenosyl-L-homocysteine zwitterion [PMID 15340920]; sarcosine zwitterion [PMID 1711890, 15340920].